KEGG pathway details identified by FB against COPD
Determining Pharmacological Mechanisms of Chinese Incompatible Herbs Fuzi and Banxia in Chronic Obstructive Pulmonary Disease: A Systems Pharmacology-Based Study. Kaiwen Ni, et al. Evid Based Complement Alternat Med. 2020;2020:8365603. PMC7790578, F9

(a) KEGG pathway details identified by FB against COPD. Three pathways (shown in different colors) consisted the compressed KEGG pathway. The solid and dashed arrows mean direct and indirect activations, and the T arrows indicate the inhibition effects. (b) Cholinergic synapse details identified by FB against COPD.

Candidate Homo sapiens genes, from OCR of the figure and alias matching: ATM, ATR, FAS, WEE1, NES, BAX, BID, LYN, GALE, FADD, ELL, CAT, JAK2
